HCST: pathway-derived functional interactions
Reactome functional interaction network. Organism: Homo sapiens.

- HCST is functionally linked, without direction, to [same complex, shared input] MICA, MICB, RAET1E, ULBP1, ULBP3.
- HCST is functionally linked, without direction, to [same complex] KLRK1.